Isopentenyl diphosphate biosynthesis via DXP pathway in Burkholderia orbicola (strain AU 1054)

Class: Isoprenoid biosynthesis

Sub-pathway: isopentenyl diphosphate from 1-deoxy-D-xylulose 5-phosphate
Step 1 of 6: 1-deoxy-D-xylulose 5-phosphate reductoisomerase, gene dxr (Bcen_6064), UniProt Q1BHH6, EC 1.1.1.267
  1-deoxy-D-xylulose 5-phosphate + NADPH + H(+) => 2-C-methyl-D-erythritol 4-phosphate + NADP(+) [RHEA:13717]
  Cofactors: Mg(2+), Mn(2+)
  Function: Catalyzes the NADPH-dependent rearrangement and reduction of 1-deoxy-D-xylulose-5-phosphate (DXP) to 2-C-methyl-D-erythritol 4-phosphate (MEP).
  Evidence for the pathway: by sequence model
Step 2 of 6: 2-C-methyl-D-erythritol 4-phosphate cytidylyltransferase, gene ispD (Bcen_6136), UniProt Q1BHA5, EC 2.7.7.60
  2-C-methyl-D-erythritol 4-phosphate + CTP + H(+) = 4-CDP-2-C-methyl-D-erythritol + diphosphate [RHEA:13429]
  Evidence for the pathway: by sequence model
Step 3 of 6: 4-diphosphocytidyl-2-C-methyl-D-erythritol kinase, gene ispE (Bcen_2187), UniProt Q1BTG7, EC 2.7.1.148
  4-CDP-2-C-methyl-D-erythritol + ATP = 4-CDP-2-C-methyl-D-erythritol 2-phosphate + ADP + H(+) [RHEA:18437]
  Function: Catalyzes the phosphorylation of the position 2 hydroxy group of 4-diphosphocytidyl-2C-methyl-D-erythritol.
  Evidence for the pathway: by sequence model
Step 4 of 6: 2-C-methyl-D-erythritol 2,4-cyclodiphosphate synthase, gene ispF (Bcen_6137), UniProt Q1BHA4, EC 4.6.1.12
  4-CDP-2-C-methyl-D-erythritol 2-phosphate = 2-C-methyl-D-erythritol 2,4-cyclic diphosphate + CMP [RHEA:23864]
  Cofactors: a divalent metal cation
  Function: Involved in the biosynthesis of isopentenyl diphosphate (IPP) and dimethylallyl diphosphate (DMAPP), two major building blocks of isoprenoid compounds. Catalyzes the conversion of 4-diphosphocytidyl-2-C-methyl-D-erythritol 2-phosphate (CDP-ME2P) to 2-C-methyl-D-erythritol 2,4-cyclodiphosphate (ME-CPP) with a corresponding release of cytidine 5-monophosphate (CMP).
  Evidence for the pathway: by sequence model
